# CHEBI:166824+CHEBI:53000+HLA-DMA+HLA-DRB5
Organism: Homo sapiens
Identifier: complex of CHEBI:166824_CHEBI:53000_P28067_Q30154

Regulation collected from pathway and interaction resources:
1. LAG3 (Lymphocyte activation gene 3 protein) inhibits CHEBI:166824+CHEBI:53000+HLA-DMA+HLA-DRB5 [SIGNOR; PMID 35413245]